Automatic matches of the figure's words to Homo sapiens gene names (unchecked): SOS1, GRB2, SPRED1, NF1, BRAF
Automatic matches of the figure's words to Mus musculus gene names (unchecked): ras, Nras, Sos1, Grb2, Spred1, Nf1, Braf

Caption: The Ras/mitogen-activated protein kinase (MAPK) signaling pathway and associated developmental syndromes (indicated by dashed lines). The MAPK signaling pathway of protein kinases is critically involved in cell proliferation, differentiation, motility, apoptosis and senescence. The Ras/MAPK pathway proteins with germline mutations in their respective genes are associated with Noonan, LEOPARD, gingival fibromatosis 1, neurofibromatosis 1, capillary malformation-arteriovenous malformation, Costello, autoimmune lymphoproliferative (ALPS), cardio-facio-cutaneous and Legius syndromes.
Paper: The RASopathies: Developmental syndromes of Ras/MAPK pathway dysregulation. William E. Tidyman, et al. Curr Opin Genet Dev. ;19(3):230-236. PMC2743116, F1
Pathway figure: Ras/mitogen-activated protein kinase (MAPK) signaling pathway and associated developmental syndromes (indicated by dashed lines)
